# TPP regulon

Organism: Shewanella putrefaciens CN-32
Source: RegPrecise 3
Regulator type: RNA regulatory element
Size: 10 genes in 2 operons
Method: comparative genomics reconstruction; positions are relative to the first gene's start codon

Regulated operons:
Operon omp_thi-ykoF-pnuT-thiK
  Element: GCGCCGCCAAGGGGT... at -181 (score 67.6)
  omp_thi (Sputcn32_1660): predicted thiamin-specific outer membrane transporter, TonB-dependent
  ykoF (Sputcn32_1661): Thiamin/hydroxymethyl pyrimidine-binding YkoF, putative
  pnuT (Sputcn32_1662): Predicted thiamin transporter PnuT
  thiK (Sputcn32_1663): predicted thiamine kinase, aminoglycoside phosphotransferase family
Operon thiC-thiDE-thiF-thiS-thiG-thiH
  Element: TCATCTTGTCGGAGT... at -298 (score 72.7)
  thiC (Sputcn32_1922): Phosphomethylpyrimidine synthase
  thiDE (Sputcn32_1923): Phosphomethylpyrimidine kinase (EC 2.7.4.7) / Thiamin-phosphate pyrophosphorylase (EC 2.5.1.3)
  thiF (Sputcn32_1924): Sulfur carrier protein adenylyltransferase ThiF
  thiS (Sputcn32_1925): Sulfur carrier protein ThiS
  thiG (Sputcn32_1926): Thiazole synthase
  thiH (Sputcn32_1927): 2-iminoacetate synthase (EC 1.3.99.n2)

Biological process: Thiamine biosynthesis
Effector: Thiamine pyrophosphate
Regulator family: RF00059
Regulog: TPP - Shewanellaceae
